Text mining of the figure suggests these Homo sapiens genes: EPHB2, EPHB1, MYCN, EPHB4, CDK4

Caption: Molecular pathways induced by EPH/ephrin members in the pathogenesis of neuroblastoma. CDK4, cyclin-dependent kinase 4; ERK, extracellular-signal-regulated kinase; PKCγ, protein kinase C gamma; SUMO, small ubiquitin-like modifier; VEGF, vascular endothelial growth factor. Created with BioRender.com.
Paper: The Clinical Relevance of the EPH/Ephrin Signaling Pathway in Pediatric Solid and Hematologic Malignancies. Elena Chatzikalil, et al. Int J Mol Sci. 2024 Apr;25(7):3834. PMC11011407, F3
Pathway figure: Clinical Relevance of the EPH/Ephrin Signaling Pathway in Pediatric Solid and Hematologic Malignancies
